A human disease entry

Genes:
  (BFIS2) PRRT2 (proline rich transmembrane protein 2)
  (BFIS3) SCN2A (sodium voltage-gated channel alpha subunit 2)
  (BFIS5) SCN8A (sodium voltage-gated channel alpha subunit 8)

Pathways:
  IGSF CAM signaling (hsa04517)

Networks:
  IgSF CAM signaling (nt06546)

This disease is Benign familial infantile seizure.
KEGG disease H02362
Category: Nervous system disease

Benign familial infantile seizure (BFIS) is an autosomal dominant disease characterized by focal seizures, occurring mostly in clusters, and usually first seen between 4 and 8 months of life. Psychomotor development is normal, and seizures usually resolve within the first year of life. PRRT2 has been identified as the major gene found to be mutated in 80 to 90% of cases. Recently, mutations in the genes coding for the voltage-gated sodium channel subunits have been reported.

Classification:
  Human diseases in ICD-11 classification > 08 Diseases of the nervous system > Headache disorders > 8A80  Migraine
  Pathway-based classification of diseases > Cellular processes > nt06546  IgSF CAM signaling

Cross-references:
  ICD-11: 8A80.Y
  MeSH: D020936
  OMIM: 601764 605751 607745 617080

References:
  Heron SE et al. PRRT2 mutations cause benign familial infantile epilepsy and infantile convulsions with choreoathetosis syndrome. Am J Hum Genet 90:152-60 (2012) doi:10.1016/j.ajhg.2011.12.003
  Berkovic SF et al. Benign familial neonatal-infantile seizures: characterization of a new sodium channelopathy. Ann Neurol 55:550-7 (2004) doi:10.1002/ana.20029
  Striano P et al. A novel SCN2A mutation in family with benign familial infantile seizures. Epilepsia 47:218-20 (2006) doi:10.1111/j.1528-1167.2006.00392.x
  Gardella E et al. Benign infantile seizures and paroxysmal dyskinesia caused by an SCN8A mutation. Ann Neurol 79:428-36 (2016) doi:10.1002/ana.24580
